A KEGG ortholog group

Pathways
Quorum sensing (map02024)
Biofilm formation - Pseudomonas aeruginosa (map02025)

Functional classification
KEGG Orthology (KO) > Brite Hierarchies > Protein families: genetic information processing > Transcription factors
Transcription factors > Prokaryotic type > Helix-turn-helix > LuxR family

The ortholog described above: LuxR family transcriptional regulator, quorum-sensing system regulator RhlR
KEGG ortholog K18099
Symbol: rhlR, phzR

Genes in model organisms
Pseudomonas aeruginosa PAO1: rhlR

Cross-references
COG: COG2771

References
Ochsner UA et al. Isolation, characterization, and expression in Escherichia coli of the Pseudomonas aeruginosa rhlAB genes encoding a rhamnosyltransferase involved in rhamnolipid biosurfactant synthesis. J Biol Chem 269:19787-95 (1994) PMID:8051059
